Elapid Venoms
Rattus norvegicus, Comparative Toxicogenomics Database, MeSH D004546

Effects on cell and tissue processes:
- 2-amino-4-phosphonobutyric acid inhibits the reaction [Elapid Venoms results in increased apoptotic process], in Brain, Neurons, Cells, Cultured (PMID 23370290)
- 3-(2-carboxypiperazin-4-yl)propyl-1-phosphonic acid inhibits the reaction [Elapid Venoms results in increased apoptotic process], in Brain, Neurons, Cells, Cultured (PMID 23370290)
- Elapid Venoms results in increased apoptotic process, in Brain, Neurons, Cells, Cultured (PMID 23370290)
- Kynurenic Acid analog inhibits the reaction [Elapid Venoms results in increased apoptotic process], in Brain, Neurons, Cells, Cultured (PMID 23370290)
- Nimodipine inhibits the reaction [Elapid Venoms results in increased apoptotic process], in Brain, Neurons, Cells, Cultured (PMID 23370290)
- Phencyclidine inhibits the reaction [Elapid Venoms results in increased apoptotic process], in Brain, Neurons, Cells, Cultured (PMID 23370290)
- S 312 inhibits the reaction [Elapid Venoms results in increased apoptotic process], in Brain, Neurons, Cells, Cultured (PMID 23370290)
- Elapid Venoms results in increased calcium ion import, in Brain, Neurons, Cells, Cultured (PMID 23370290)
- Nimodipine inhibits the reaction [Elapid Venoms results in increased calcium ion import], in Brain, Neurons, Cells, Cultured (PMID 23370290)
